Reactions with no subsystem in Rhodotorula toruloides (part 10 of 20)
Subsystem of rhto, a genome-scale metabolic model of Rhodotorula toruloides. It holds 2946 reactions and 324 genes.

1427. CL (1-18:0, 2-18:3, 3-18:0, 4-18:3) phospholipase (1-position), mitochondrial membrane (t_0569)
   cardiolipin (1-18:0, 2-18:3, 3-18:0, 4-18:3) + H2O => monolysocardiolipin (2-18:3, 3-18:0, 4-18:3) + H+ + stearate  (mitochondrial membrane)

1428. CL (1-18:0, 2-18:3, 3-18:0, 4-18:3) phospholipase (3-position), mitochondrial membrane (t_0622)
   cardiolipin (1-18:0, 2-18:3, 3-18:0, 4-18:3) + H2O => monolysocardiolipin (1-18:0, 2-18:3, 4-18:3) + H+ + stearate  (mitochondrial membrane)

1429. cardiolipin (1-18:0, 2-18:3, 3-18:0, 4-18:3) SLIME rxn (t_1609)
   cardiolipin (1-18:0, 2-18:3, 3-18:0, 4-18:3) [mitochondrial membrane] => 0.55686 C18:3 chain [cytoplasm] + 1.454 cardiolipin backbone [mitochondrial membrane] + 0.56896 C18:0 chain [cytoplasm]

1430. CL synthase (1-18:3, 2-18:3, 3-18:0, 4-18:3), mitochondrial membrane (t_0517)
   CDP-diacylglycerol (1-18:3, 2-18:3) + phosphatidylglycerol (1-18:0, 2-18:3) => cardiolipin (1-18:3, 2-18:3, 3-18:0, 4-18:3) + H+ + CMP  (mitochondrial membrane)
   Genes: RHTO_02172

1431. CL (1-18:3, 2-18:3, 3-18:0, 4-18:3) phospholipase (1-position), mitochondrial membrane (t_0570)
   cardiolipin (1-18:3, 2-18:3, 3-18:0, 4-18:3) + H2O => linolenate + monolysocardiolipin (2-18:3, 3-18:0, 4-18:3) + H+  (mitochondrial membrane)

1432. CL (1-18:3, 2-18:3, 3-18:0, 4-18:3) phospholipase (3-position), mitochondrial membrane (t_0623)
   cardiolipin (1-18:3, 2-18:3, 3-18:0, 4-18:3) + H2O => monolysocardiolipin (1-18:3, 2-18:3, 4-18:3) + H+ + stearate  (mitochondrial membrane)

1433. cardiolipin (1-18:3, 2-18:3, 3-18:0, 4-18:3) SLIME rxn (t_1637)
   cardiolipin (1-18:3, 2-18:3, 3-18:0, 4-18:3) [mitochondrial membrane] => 0.83529 C18:3 chain [cytoplasm] + 1.4479 cardiolipin backbone [mitochondrial membrane] + 0.28448 C18:0 chain [cytoplasm]

1434. phosphatidylglycerolphosphate synthase (1-18:3, 2-18:3), mitochondrial membrane (t_0453)
   CDP-diacylglycerol (1-18:3, 2-18:3) + glycerol 3-phosphate => 3-(3-sn-phosphatidyl)-sn-glycerol 1-phosphate (1-18:3, 2-18:3) + H+ + CMP  (mitochondrial membrane)
   Genes: RHTO_04998

1435. PGP phosphatase (1-18:3, 2-18:3), mitochondrial membrane (t_0465)
   3-(3-sn-phosphatidyl)-sn-glycerol 1-phosphate (1-18:3, 2-18:3) + H2O => phosphatidylglycerol (1-18:3, 2-18:3) + phosphate  (mitochondrial membrane)
   Genes: RHTO_07538

1436. CL synthase (1-18:3, 2-18:3, 3-18:3, 4-18:3), mitochondrial membrane (t_0518)
   CDP-diacylglycerol (1-18:3, 2-18:3) + phosphatidylglycerol (1-18:3, 2-18:3) => cardiolipin (1-18:3, 2-18:3, 3-18:3, 4-18:3) + H+ + CMP  (mitochondrial membrane)
   Genes: RHTO_02172

1437. CL (1-18:3, 2-18:3, 3-18:3, 4-18:3) phospholipase (1-position), mitochondrial membrane (t_0571)
   cardiolipin (1-18:3, 2-18:3, 3-18:3, 4-18:3) + H2O => linolenate + monolysocardiolipin (2-18:3, 3-18:3, 4-18:3) + H+  (mitochondrial membrane)

1438. CL (1-18:3, 2-18:3, 3-18:3, 4-18:3) phospholipase (3-position), mitochondrial membrane (t_0624)
   cardiolipin (1-18:3, 2-18:3, 3-18:3, 4-18:3) + H2O => linolenate + monolysocardiolipin (1-18:3, 2-18:3, 4-18:3) + H+  (mitochondrial membrane)

1439. cardiolipin (1-18:3, 2-18:3, 3-18:3, 4-18:3) SLIME rxn (t_1643)
   cardiolipin (1-18:3, 2-18:3, 3-18:3, 4-18:3) [mitochondrial membrane] => 1.1137 C18:3 chain [cytoplasm] + 1.4419 cardiolipin backbone [mitochondrial membrane]

1440. guanosine transport (r_1823)
   guanosine [extracellular] => guanosine [cytoplasm]
   Note: Modeling reaction required for intercellular transport, gene unknown

1441. H+ diffusion (r_1824)
   H+ [extracellular] => H+ [cytoplasm]
   Note: Modeling reaction required for intercellular transport, gene unknown

1442. H+ diffusion (r_1825)
   H+ [cytoplasm] <=> H+ [endoplasmic reticulum]
   Note: Modeling reaction required for intercellular transport, gene unknown

1443. H+ diffusion (r_1826)
   H+ [cytoplasm] <=> H+ [Golgi]
   Note: Modeling reaction required for intercellular transport, gene unknown

1444. H+ diffusion (r_1827)
   H+ [cytoplasm] <=> H+ [lipid particle]
   Note: Modeling reaction required for intercellular transport, gene unknown

1445. H+ diffusion (r_1829)
   H+ [cytoplasm] <=> H+ [nucleus]
   Note: Modeling reaction required for intercellular transport, gene unknown

1446. H+ diffusion (r_1830)
   H+ [cytoplasm] <=> H+ [peroxisome]
   Note: Modeling reaction required for intercellular transport, gene unknown

1447. H+ diffusion (r_1831)
   H+ [cytoplasm] <=> H+ [vacuole]
   Note: Modeling reaction required for intercellular transport, gene unknown

1448. hexadecenoate (n-C16:1) transport (r_1836)
   palmitoleate [extracellular] <=> palmitoleate [cytoplasm]
   Note: Modeling reaction required for intercellular transport, gene unknown

1449. fatty acid transport (r_1775)
   palmitoleate [cytoplasm] <=> palmitoleate [peroxisome]
   Note: Modeling reaction required for intercellular transport, gene unknown

1450. palmitoleate transport, cytoplasm-ER membrane (r_3511)
   palmitoleate [cytoplasm] <=> palmitoleate [endoplasmic reticulum membrane]
   Note: Modeling reaction required for intercellular transport, gene unknown

1451. hexadecenoate (n-C16:1) transport, cytoplasm-lipid particle (r_3572)
   palmitoleate [cytoplasm] <=> palmitoleate [lipid particle]
   Note: Modeling reaction required for intercellular transport, gene unknown

1452. palmitoleate transport, cell envelope-cytoplasm (r_3609)
   palmitoleate [cell envelope] <=> palmitoleate [cytoplasm]
   Note: Modeling reaction required for intercellular transport, gene unknown

1453. palmitoleate [cytoplasm] SLIME rxn (r_3976)
   palmitoleate => 0.25341 fatty acid backbone + 0.25441 C16:1 chain  (cytoplasm)
   Note: SLIME reaction

1454. hydrogen peroxide transport (r_1839)
   hydrogen peroxide [cytoplasm] <=> hydrogen peroxide [nucleus]
   Note: Modeling reaction required for intercellular transport, gene unknown

1455. hydroxymethylglutaryl-CoA transport (r_1840)
   3-hydroxy-3-methylglutaryl-CoA [cytoplasm] <=> 3-hydroxy-3-methylglutaryl-CoA [mitochondrion]
   Note: Modeling reaction required for intercellular transport, gene unknown

1456. hypoxanthine transport (r_1842)
   hypoxanthine [extracellular] <=> hypoxanthine [cytoplasm]
   Note: Modeling reaction required for intercellular transport, gene unknown

1457. indole-3-acetaldehyde transport (r_1844)
   indol-3-ylacetaldehyde [cytoplasm] <=> indol-3-ylacetaldehyde [mitochondrion]
   Note: Modeling reaction required for intercellular transport, gene unknown

1458. indole-3-acetaldehyde transport (r_1845)
   indol-3-ylacetaldehyde [cytoplasm] <=> indol-3-ylacetaldehyde [extracellular]
   Note: Modeling reaction required for intercellular transport, gene unknown

1459. inosine transport (r_1848)
   inosine [extracellular] => inosine [cytoplasm]
   Note: Modeling reaction required for intercellular transport, gene unknown

1460. L-arabinitol transport (r_1876)
   L-arabinitol [extracellular] <=> L-arabinitol [cytoplasm]
   Note: Modeling reaction required for intercellular transport, gene unknown

1461. L-arabinoase transport (r_1877)
   L-arabinose [extracellular] <=> L-arabinose [cytoplasm]
   Note: Modeling reaction required for intercellular transport, gene unknown

1462. L-erythro-4-hydroxyglutamate transport (r_1884)
   erythro-4-hydroxy-L-glutamic acid [cytoplasm] <=> erythro-4-hydroxy-L-glutamic acid [mitochondrion]
   Note: Modeling reaction required for intercellular transport, gene unknown

1463. L-erythro-4-hydroxyglutamate transport (r_1885)
   erythro-4-hydroxy-L-glutamic acid [cytoplasm] <=> erythro-4-hydroxy-L-glutamic acid [peroxisome]
   Note: Modeling reaction required for intercellular transport, gene unknown

1464. L-glutamate 5-semialdehyde dehydratase (r_1887)
   L-glutamic 5-semialdehyde <=> 1-pyrroline-5-carboxylate + H+ + H2O  (cytoplasm)
   Note: Identified by MENECO to produce biomass components

1465. L-homoserine transport (r_1895)
   L-homoserine [extracellular] <=> L-homoserine [cytoplasm]
   Note: Modeling reaction required for intercellular transport, gene unknown

1466. L-isoleucine transport (r_1898)
   L-isoleucine [mitochondrion] => L-isoleucine [cytoplasm]
   Note: Modeling reaction required for intercellular transport, gene unknown

1467. L-sorbitol transport (r_1908)
   L-glucitol [extracellular] <=> L-glucitol [cytoplasm]
   Note: Modeling reaction required for intercellular transport, gene unknown

1468. L-sorbose transport (r_1910)
   L-sorbose [extracellular] <=> L-sorbose [cytoplasm]
   Note: Modeling reaction required for intercellular transport, gene unknown

1469. D-Iditol:NAD+ 2-oxidoreductase (r_4221), EC 1.1.1.14
   NAD + L-iditol <=> H+ + L-sorbose + NADH  (cytoplasm)
   Genes: RHTO_01629 or RHTO_01970
   Note: Included by getModelFromHomology

1470. M(IP)2C transport (r_1920)
   inositol phosphomannosylinositol phosphoceramide A (C24) [Golgi] <=> inositol phosphomannosylinositol phosphoceramide A (C24) [endoplasmic reticulum]
   Note: Modeling reaction required for intercellular transport, gene unknown

1471. M(IP)2C transport (r_1921)
   inositol phosphomannosylinositol phosphoceramide B (C24) [Golgi] <=> inositol phosphomannosylinositol phosphoceramide B (C24) [endoplasmic reticulum]
   Note: Modeling reaction required for intercellular transport, gene unknown

1472. M(IP)2C transport (r_1922)
   inositol phosphomannosylinositol phosphoceramide B' (C24) [Golgi] <=> inositol phosphomannosylinositol phosphoceramide B' (C24) [endoplasmic reticulum]
   Note: Modeling reaction required for intercellular transport, gene unknown

1473. M(IP)2C transport (r_1923)
   inositol phosphomannosylinositol phosphoceramide C (C24) [Golgi] <=> inositol phosphomannosylinositol phosphoceramide C (C24) [endoplasmic reticulum]
   Note: Modeling reaction required for intercellular transport, gene unknown

1474. M(IP)2C transport (r_1924)
   inositol phosphomannosylinositol phosphoceramide D (C24) [Golgi] <=> inositol phosphomannosylinositol phosphoceramide D (C24) [endoplasmic reticulum]
   Note: Modeling reaction required for intercellular transport, gene unknown

1475. M(IP)2C transport (r_1925)
   inositol phosphomannosylinositol phosphoceramide A (C26) [Golgi] <=> inositol phosphomannosylinositol phosphoceramide A (C26) [endoplasmic reticulum]
   Note: Modeling reaction required for intercellular transport, gene unknown

1476. M(IP)2C transport (r_1926)
   inositol phosphomannosylinositol phosphoceramide B (C26) [Golgi] <=> inositol phosphomannosylinositol phosphoceramide B (C26) [endoplasmic reticulum]
   Note: Modeling reaction required for intercellular transport, gene unknown

1477. M(IP)2C transport (r_1927)
   inositol phosphomannosylinositol phosphoceramide B' (C26) [Golgi] <=> inositol phosphomannosylinositol phosphoceramide B' (C26) [endoplasmic reticulum]
   Note: Modeling reaction required for intercellular transport, gene unknown

1478. M(IP)2C transport (r_1928)
   inositol phosphomannosylinositol phosphoceramide C (C26) [Golgi] <=> inositol phosphomannosylinositol phosphoceramide C (C26) [endoplasmic reticulum]
   Note: Modeling reaction required for intercellular transport, gene unknown

1479. M(IP)2C transport (r_1929)
   inositol phosphomannosylinositol phosphoceramide D (C26) [Golgi] <=> inositol phosphomannosylinositol phosphoceramide D (C26) [endoplasmic reticulum]
   Note: Modeling reaction required for intercellular transport, gene unknown

1480. mannan transport (r_1932)
   mannan [cytoplasm] <=> mannan [endoplasmic reticulum]
   Note: Modeling reaction required for intercellular transport, gene unknown

1481. MIPC transport (r_1937)
   mannosylinositol phosphorylceramide A (C24) [Golgi] <=> mannosylinositol phosphorylceramide A (C24) [endoplasmic reticulum]
   Note: Modeling reaction required for intercellular transport, gene unknown

1482. MIPC transport (r_1938)
   mannosylinositol phosphorylceramide B (C24) [Golgi] <=> mannosylinositol phosphorylceramide B (C24) [endoplasmic reticulum]
   Note: Modeling reaction required for intercellular transport, gene unknown

1483. MIPC transport (r_1939)
   mannosylinositol phosphorylceramide B' (C24) [Golgi] <=> mannosylinositol phosphorylceramide B' (C24) [endoplasmic reticulum]
   Note: Modeling reaction required for intercellular transport, gene unknown

1484. MIPC transport (r_1940)
   mannosylinositol phosphorylceramide C (C24) [Golgi] <=> mannosylinositol phosphorylceramide C (C24) [endoplasmic reticulum]
   Note: Modeling reaction required for intercellular transport, gene unknown

1485. MIPC transport (r_1941)
   mannosylinositol phosphorylceramide D (C24) [Golgi] <=> mannosylinositol phosphorylceramide D (C24) [endoplasmic reticulum]
   Note: Modeling reaction required for intercellular transport, gene unknown

1486. MIPC transport (r_1942)
   mannosylinositol phosphorylceramide A (C26) [Golgi] <=> mannosylinositol phosphorylceramide A (C26) [endoplasmic reticulum]
   Note: Modeling reaction required for intercellular transport, gene unknown

1487. MIPC transport (r_1943)
   mannosylinositol phosphorylceramide B (C26) [Golgi] <=> mannosylinositol phosphorylceramide B (C26) [endoplasmic reticulum]
   Note: Modeling reaction required for intercellular transport, gene unknown

1488. MIPC transport (r_1944)
   mannosylinositol phosphorylceramide B' (C26) [Golgi] <=> mannosylinositol phosphorylceramide B' (C26) [endoplasmic reticulum]
   Note: Modeling reaction required for intercellular transport, gene unknown

1489. MIPC transport (r_1945)
   mannosylinositol phosphorylceramide C (C26) [Golgi] <=> mannosylinositol phosphorylceramide C (C26) [endoplasmic reticulum]
   Note: Modeling reaction required for intercellular transport, gene unknown

1490. MIPC transport (r_1946)
   mannosylinositol phosphorylceramide D (C26) [Golgi] <=> mannosylinositol phosphorylceramide D (C26) [endoplasmic reticulum]
   Note: Modeling reaction required for intercellular transport, gene unknown

1491. NADPH transport (r_1964)
   NADPH [cytoplasm] <=> NADPH [endoplasmic reticulum]
   Note: Modeling reaction required for intercellular transport, gene unknown

1492. NH3 transport (r_1965)
   ammonium [cytoplasm] <=> ammonium [mitochondrion]
   Note: Modeling reaction required for intercellular transport, gene unknown

1493. NMN transport (r_1972)
   NMN [extracellular] => NMN [cytoplasm]
   Note: Modeling reaction required for intercellular transport, gene unknown

1494. NMN transport (r_1970)
   NMN [cytoplasm] <=> NMN [nucleus]
   Note: Modeling reaction required for intercellular transport, gene unknown

1495. NMN transport (r_1971)
   NMN [cytoplasm] <=> NMN [peroxisome]
   Note: Modeling reaction required for intercellular transport, gene unknown

1496. O2 transport (r_1977)
   oxygen [cytoplasm] <=> oxygen [endoplasmic reticulum]
   Note: Modeling reaction required for intercellular transport, gene unknown

1497. O2 transport (r_1978)
   oxygen [cytoplasm] <=> oxygen [mitochondrion]
   Note: Modeling reaction required for intercellular transport, gene unknown

1498. O2 transport (r_1979)
   oxygen [extracellular] <=> oxygen [cytoplasm]
   Note: Modeling reaction required for intercellular transport, gene unknown

1499. O2 transport (r_1980)
   oxygen [cytoplasm] <=> oxygen [peroxisome]
   Note: Modeling reaction required for intercellular transport, gene unknown

1500. oxidized glutathione uniport (r_1990)
   glutathione disulfide [extracellular] => glutathione disulfide [cytoplasm]
   Note: Modeling reaction required for intercellular transport, gene unknown

1501. palmitoyl-CoA transport (r_1995)
   palmitoyl-CoA [cytoplasm] <=> palmitoyl-CoA [endoplasmic reticulum]
   Note: Modeling reaction required for intercellular transport, gene unknown

1502. panthetheine 4'-phosphate transport (r_1996)
   pantetheine 4'-phosphate [cytoplasm] <=> pantetheine 4'-phosphate [mitochondrion]
   Note: Modeling reaction required for intercellular transport, gene unknown

1503. PAP uniport (r_1998)
   adenosine 3',5'-bismonophosphate [extracellular] <=> adenosine 3',5'-bismonophosphate [cytoplasm]
   Note: Modeling reaction required for intercellular transport, gene unknown

1504. adenosine 3',5'-bisphosphate transport (r_1642)
   adenosine 3',5'-bismonophosphate [cytoplasm] <=> adenosine 3',5'-bismonophosphate [mitochondrion]
   Note: Modeling reaction required for intercellular transport, gene unknown

1505. phenylacetaldehyde transport (r_2002)
   phenylacetaldehyde [cytoplasm] <=> phenylacetaldehyde [extracellular]
   Note: Modeling reaction required for intercellular transport, gene unknown

1506. phenylacetaldehyde transport (r_2003)
   phenylacetaldehyde [cytoplasm] <=> phenylacetaldehyde [mitochondrion]
   Note: Modeling reaction required for intercellular transport, gene unknown

1507. phosphate transport (r_2008)
   phosphate [cytoplasm] <=> phosphate [vacuole]
   Note: Modeling reaction required for intercellular transport, gene unknown

1508. protoporphyrinogen IX transport (r_2022)
   protoporphyrinogen [cytoplasm] <=> protoporphyrinogen [mitochondrion]
   Note: Modeling reaction required for intercellular transport, gene unknown

1509. PRPP transport (r_2023)
   PRPP [cytoplasm] <=> PRPP [mitochondrion]
   Note: Modeling reaction required for intercellular transport, gene unknown

1510. pyrimidine phosphatase (r_2030)
   5-amino-6-(5-phosphoribitylamino)uracil + H2O => 5-amino-6-(D-ribitylamino)uracil + phosphate  (cytoplasm)
   Note: Identified by MENECO to produce biomass components

1511. pyrophosphate transport (r_2032)
   diphosphate [cytoplasm] <=> diphosphate [mitochondrion]
   Note: Modeling reaction required for intercellular transport, gene unknown

1512. quinolinate transport (r_2036)
   quinolinate [cytoplasm] <=> quinolinate [mitochondrion]
   Note: Modeling reaction required for intercellular transport, gene unknown

1513. riboflavin transport (r_2040)
   riboflavin [extracellular] => riboflavin [cytoplasm]
   Note: Modeling reaction required for intercellular transport, gene unknown

1514. riboflavin transport (r_2039)
   riboflavin [cytoplasm] => riboflavin [mitochondrion]
   Note: Modeling reaction required for intercellular transport, gene unknown

1515. ribose transporter (r_2041)
   D-ribose [extracellular] => D-ribose [cytoplasm]
   Note: Modeling reaction required for intercellular transport, gene unknown

1516. squalene transport (r_2053)
   squalene [cytoplasm] <=> squalene [endoplasmic reticulum]
   Note: Modeling reaction required for intercellular transport, gene unknown

1517. squalene-2,3-epoxide transport (r_2054)
   (S)-2,3-epoxysqualene [endoplasmic reticulum] <=> (S)-2,3-epoxysqualene [cytoplasm]
   Note: Modeling reaction required for intercellular transport, gene unknown

1518. trehalose transporter (r_2079)
   H+ [cytoplasm] + trehalose [cytoplasm] <=> H+ [extracellular] + trehalose [extracellular]
   Genes: RHTO_00228 or RHTO_06636
   Note: Included by getModelFromHomology

1519. trehalose vacuolar transport (r_2080)
   trehalose [cytoplasm] <=> trehalose [vacuole]
   Note: Modeling reaction required for intercellular transport, gene unknown

1520. tryptophol transport (r_2084)
   tryptophol [cytoplasm] <=> tryptophol [extracellular]
   Note: Modeling reaction required for intercellular transport, gene unknown

1521. tryptophol transport (r_2085)
   tryptophol [cytoplasm] <=> tryptophol [mitochondrion]
   Note: Modeling reaction required for intercellular transport, gene unknown

1522. water diffusion (r_2094)
   H2O [cytoplasm] <=> H2O [endoplasmic reticulum]
   Note: Modeling reaction required for intercellular transport, gene unknown

1523. water diffusion (r_2095)
   H2O [cytoplasm] <=> H2O [Golgi]
   Note: Modeling reaction required for intercellular transport, gene unknown

1524. water diffusion (r_2096)
   H2O [cytoplasm] <=> H2O [mitochondrion]
   Note: Modeling reaction required for intercellular transport, gene unknown

1525. water diffusion (r_2097)
   H2O [cytoplasm] <=> H2O [nucleus]
   Note: Modeling reaction required for intercellular transport, gene unknown

1526. water diffusion (r_2098)
   H2O [cytoplasm] <=> H2O [peroxisome]
   Note: Modeling reaction required for intercellular transport, gene unknown

1527. water diffusion (r_2099)
   H2O [cytoplasm] <=> H2O [vacuole]
   Note: Modeling reaction required for intercellular transport, gene unknown

1528. xanthine transport (r_2101)
   9H-xanthine [extracellular] <=> 9H-xanthine [cytoplasm]
   Note: Modeling reaction required for intercellular transport, gene unknown

1529. xanthine phosphoribosyltransferase (r_1091), EC 2.4.2.-
   9H-xanthine + PRPP => diphosphate + xanthosine-5-phosphate  (cytoplasm)
   Genes: RHTO_04846
   Note: Included by getModelFromHomology

1530. xylitol transport (r_2105)
   xylitol [extracellular] <=> xylitol [cytoplasm]
   Note: Modeling reaction required for intercellular transport, gene unknown

1531. coenzyme A: cytoplasm to LP (r_2125)
   CoA [cytoplasm] <=> CoA [lipid particle]
   Note: Modeling reaction required for intercellular transport, gene unknown

1532. proton leak (r_2129)
   H+ [cytoplasm] => H+ [mitochondrion]
   Note: Modeling reaction required for intercellular transport, gene unknown

1533. 14-demethyllanosterol transport (r_2136)
   14-demethyllanosterol [extracellular] <=> 14-demethyllanosterol [cytoplasm]
   Note: Modeling reaction required for intercellular transport, gene unknown

1534. ergosta-5,7,22,24(28)-tetraen-3beta-ol transport (r_2139)
   ergosta-5,7,22,24(28)-tetraen-3beta-ol [extracellular] <=> ergosta-5,7,22,24(28)-tetraen-3beta-ol [cytoplasm]
   Note: Modeling reaction required for intercellular transport, gene unknown

1535. ergosta-5,6,22,24,(28)-tetraen-3beta-ol transport (r_1754)
   ergosta-5,7,22,24(28)-tetraen-3beta-ol [cytoplasm] <=> ergosta-5,7,22,24(28)-tetraen-3beta-ol [endoplasmic reticulum]
   Note: Modeling reaction required for intercellular transport, gene unknown

1536. octanoate (n-C8:0) transport (r_2184)
   octanoate [extracellular] <=> octanoate [cytoplasm]
   Note: Modeling reaction required for intercellular transport, gene unknown

1537. fatty acid transport (r_1776)
   octanoate [cytoplasm] <=> octanoate [peroxisome]
   Note: Modeling reaction required for intercellular transport, gene unknown

1538. decanoate (n-C10:0) transport (r_2185)
   decanoate [extracellular] <=> decanoate [cytoplasm]
   Note: Modeling reaction required for intercellular transport, gene unknown

1539. fatty acid transport (r_1770)
   decanoate [cytoplasm] <=> decanoate [peroxisome]
   Note: Modeling reaction required for intercellular transport, gene unknown

1540. laurate (n-C12:0) transport (r_2186)
   laurate [extracellular] <=> laurate [cytoplasm]
   Note: Modeling reaction required for intercellular transport, gene unknown

1541. fatty acid transport (r_1771)
   laurate [cytoplasm] <=> laurate [peroxisome]
   Note: Modeling reaction required for intercellular transport, gene unknown

1542. laurate transport, cytoplasm-ER membrane (r_3508)
   laurate [cytoplasm] <=> laurate [endoplasmic reticulum membrane]
   Note: Modeling reaction required for intercellular transport, gene unknown

1543. laurate transport, ER membrane-lipid particle (r_3681)
   laurate [endoplasmic reticulum membrane] <=> laurate [lipid particle]
   Note: Modeling reaction required for intercellular transport, gene unknown

1544. butyrate (n-C4:0) transport (r_2190)
   butyrate [extracellular] <=> butyrate [cytoplasm]
   Note: Modeling reaction required for intercellular transport, gene unknown

1545. butyrate (n-C4:0) transport, cytoplasm-peroxisome (r_2229)
   butyrate [cytoplasm] <=> butyrate [peroxisome]
   Note: Modeling reaction required for intercellular transport, gene unknown

1546. hexanoate (n-C6:0) transport (r_2191)
   hexanoate [extracellular] <=> hexanoate [cytoplasm]
   Note: Modeling reaction required for intercellular transport, gene unknown

1547. hexanoate (n-C6:0) transport, cytoplasm-peroxisome (r_2230)
   hexanoate [cytoplasm] <=> hexanoate [peroxisome]
   Note: Modeling reaction required for intercellular transport, gene unknown

1548. 2-enoyl-CoA hydratase (3-hydroxydecanoyl-CoA) (r_2248), EC 1.1.1.n12, 4.2.1.119
   H2O + trans-dec-2-enoyl-CoA => (R)-3-hydroxydecanoyl-CoA  (peroxisome)
   Genes: RHTO_03342 or RHTO_03348 or RHTO_06581
   Note: Included by getModelFromHomology

1549. 3-hydroxyacyl-CoA dehydrogenase (3-oxodecanoyl-CoA) (r_2266), EC 1.1.1.n12, 4.2.1.119
   (R)-3-hydroxydecanoyl-CoA + NAD => 3-oxodecanoyl-CoA + H+ + NADH  (peroxisome)
   Genes: RHTO_03342 or RHTO_03348 or RHTO_06581
   Note: Included by getModelFromHomology

1550. 2-enoyl-CoA hydratase (3-hydroxydodecanoyl-CoA) (r_2249), EC 1.1.1.n12, 4.2.1.119
   H2O + trans-dodec-2-enoyl-CoA => (R)-3-hydroxylauroyl-CoA  (peroxisome)
   Genes: RHTO_03342 or RHTO_03348 or RHTO_06581
   Note: Included by getModelFromHomology

1551. 3-hydroxyacyl-CoA dehydrogenase (3-oxododecanoyl-CoA) (r_2267), EC 1.1.1.n12, 4.2.1.119
   (R)-3-hydroxylauroyl-CoA + NAD => 3-oxolauroyl-CoA + H+ + NADH  (peroxisome)
   Genes: RHTO_03342 or RHTO_03348 or RHTO_06581
   Note: Included by getModelFromHomology

1552. 2-enoyl-CoA hydratase (3-hydroxytetradecanoyl-CoA) (r_2250), EC 1.1.1.n12, 4.2.1.119
   H2O + trans-tetradec-2-enoyl-CoA => (S)-3-hydroxytetradecanoyl-CoA  (peroxisome)
   Genes: RHTO_03342 or RHTO_03348 or RHTO_06581
   Note: Included by getModelFromHomology

1553. 3-hydroxyacyl-CoA dehydrogenase (3-oxotetradecanoyl-CoA) (r_0057), EC 1.1.1.n12, 4.2.1.119
   (S)-3-hydroxytetradecanoyl-CoA + NAD => 3-oxotetradecanoyl-CoA + H+ + NADH  (peroxisome)
   Genes: RHTO_03342 or RHTO_03348 or RHTO_06581
   Note: Included by getModelFromHomology

1554. 2-enoyl-CoA hydratase (3-hydroxyhexadecanoyl-CoA) (r_2251), EC 1.1.1.n12, 4.2.1.119
   H2O + hexadec-2-enoyl-CoA => (S)-3-hydroxypalmitoyl-CoA  (peroxisome)
   Genes: RHTO_03342 or RHTO_03348 or RHTO_06581
   Note: Included by getModelFromHomology

1555. 3-hydroxyacyl-CoA dehydrogenase (3-oxohexadecanoyl-CoA) (r_2268), EC 1.1.1.n12, 4.2.1.119
   (S)-3-hydroxypalmitoyl-CoA + NAD => 3-oxopalmitoyl-CoA + H+ + NADH  (peroxisome)
   Genes: RHTO_03342 or RHTO_03348 or RHTO_06581
   Note: Included by getModelFromHomology

1556. 2-enoyl-CoA hydratase (3-hydroxyoctadecanoyl-CoA) (r_2252), EC 1.1.1.n12, 4.2.1.119
   H2O + trans-octadec-2-enoyl-CoA => 3-hydroxyoctadecanoyl-CoA  (peroxisome)
   Genes: RHTO_03342 or RHTO_03348 or RHTO_06581
   Note: Included by getModelFromHomology

1557. 3-hydroxyacyl-CoA dehydrogenase (3-oxooctadecanoyl-CoA) (r_2269), EC 1.1.1.n12, 4.2.1.119
   3-hydroxyoctadecanoyl-CoA + NAD => 3-oxooctadecanoyl-CoA + H+ + NADH  (peroxisome)
   Genes: RHTO_03342 or RHTO_03348 or RHTO_06581
   Note: Included by getModelFromHomology

1558. 2-enoyl-CoA hydratase (3-hydroxyhexacosanoyl-CoA) (r_2253), EC 1.1.1.n12, 4.2.1.119
   H2O + trans-hexacos-2-enoyl-CoA => (S)-3-hydroxyhexacosanoyl-CoA  (peroxisome)
   Genes: RHTO_03342 or RHTO_03348 or RHTO_06581
   Note: Included by getModelFromHomology

1559. 3-hydroxyacyl-CoA dehydrogenase (3-oxohexacosanoyl-CoA) (r_2270), EC 1.1.1.n12, 4.2.1.119
   (S)-3-hydroxyhexacosanoyl-CoA + NAD => 3-oxohexacosanoyl-CoA + H+ + NADH  (peroxisome)
   Genes: RHTO_03342 or RHTO_03348 or RHTO_06581
   Note: Included by getModelFromHomology

1560. 2-enoyl-CoA hydratase (3-hydroxybutanoyl-CoA) (r_2254), EC 1.1.1.n12, 4.2.1.119
   H2O + but-2-enoyl-CoA => (R)-3-hydroxybutanoyl-CoA  (peroxisome)
   Genes: RHTO_03342 or RHTO_03348 or RHTO_06581
   Note: Included by getModelFromHomology

1561. 3-hydroxyacyl-CoA dehydrogenase (3-oxobutanoyl-CoA) (r_2271), EC 1.1.1.n12, 4.2.1.119
   NAD + (R)-3-hydroxybutanoyl-CoA => H+ + NADH + acetoacetyl-CoA  (peroxisome)
   Genes: RHTO_03342 or RHTO_03348 or RHTO_06581
   Note: Included by getModelFromHomology

1562. 2-enoyl-CoA hydratase (3-hydroxyhexanoyl-CoA) (r_2255), EC 1.1.1.n12, 4.2.1.119
   H2O + trans-hex-2-enoyl-CoA => (R)-3-hydroxyhexanoyl-CoA  (peroxisome)
   Genes: RHTO_03342 or RHTO_03348 or RHTO_06581
   Note: Included by getModelFromHomology

1563. 3-hydroxyacyl-CoA dehydrogenase (3-oxohexanoyl-CoA) (r_2272), EC 1.1.1.n12, 4.2.1.119
   NAD + (R)-3-hydroxyhexanoyl-CoA => H+ + NADH + 3-oxohexanoyl-CoA  (peroxisome)
   Genes: RHTO_03342 or RHTO_03348 or RHTO_06581
   Note: Included by getModelFromHomology

1564. 2-enoyl-CoA hydratase (3-hydroxyoctanoyl-CoA) (r_2256), EC 1.1.1.n12, 4.2.1.119
   H2O + trans-oct-2-enoyl-CoA => (R)-3-hydroxyoctanoyl-CoA  (peroxisome)
   Genes: RHTO_03342 or RHTO_03348 or RHTO_06581
   Note: Included by getModelFromHomology

1565. 3-hydroxyacyl-CoA dehydrogenase (3-oxooctanoyl-CoA) (r_2273), EC 1.1.1.n12, 4.2.1.119
   NAD + (R)-3-hydroxyoctanoyl-CoA => H+ + NADH + 3-oxooctanoyl-CoA  (peroxisome)
   Genes: RHTO_03342 or RHTO_03348 or RHTO_06581
   Note: Included by getModelFromHomology

1566. 2-enoyl-CoA hydratase (3-hydroxyicosanoyl-CoA) (r_2257), EC 1.1.1.n12, 4.2.1.119
   H2O + trans-icos-2-enoyl-CoA => (R)-3-hydroxyicosanoyl-CoA  (peroxisome)
   Genes: RHTO_03342 or RHTO_03348 or RHTO_06581
   Note: Included by getModelFromHomology

1567. 3-hydroxyacyl-CoA dehydrogenase (3-oxoicosanoyl-CoA) (r_2274), EC 1.1.1.n12, 4.2.1.119
   NAD + (R)-3-hydroxyicosanoyl-CoA => H+ + NADH + 3-oxoicosanoyl-CoA  (peroxisome)
   Genes: RHTO_03342 or RHTO_03348 or RHTO_06581
   Note: Included by getModelFromHomology

1568. 2-enoyl-CoA hydratase (3-hydroxydocosanoyl-CoA) (r_2258), EC 1.1.1.n12, 4.2.1.119
   H2O + trans-docos-2-enoyl-CoA => (R)-3-hydroxydocosanoyl-CoA  (peroxisome)
   Genes: RHTO_03342 or RHTO_03348 or RHTO_06581
   Note: Included by getModelFromHomology

1569. 3-hydroxyacyl-CoA dehydrogenase (3-oxodocosanoyl-CoA) (r_2275), EC 1.1.1.n12, 4.2.1.119
   NAD + (R)-3-hydroxydocosanoyl-CoA => H+ + NADH + 3-oxodocosanoyl-CoA  (peroxisome)
   Genes: RHTO_03342 or RHTO_03348 or RHTO_06581
   Note: Included by getModelFromHomology

1570. 2-enoyl-CoA hydratase (3-hydroxytetracosanoyl-CoA) (r_2259), EC 1.1.1.n12, 4.2.1.119
   H2O + trans-tetracos-2-enoyl-CoA => (R)-3-hydroxytetracosanoyl-CoA  (peroxisome)
   Genes: RHTO_03342 or RHTO_03348 or RHTO_06581
   Note: Included by getModelFromHomology

1571. 3-hydroxyacyl-CoA dehydrogenase (3-oxotetracosanoyl-CoA) (r_2276), EC 1.1.1.n12, 4.2.1.119
   NAD + (R)-3-hydroxytetracosanoyl-CoA => H+ + NADH + 3-oxotetracosanoyl-CoA  (peroxisome)
   Genes: RHTO_03342 or RHTO_03348 or RHTO_06581
   Note: Included by getModelFromHomology

1572. 2-enoyl-CoA hydratase (3-hydroxy-cis-hexadec-9-enoyl-CoA) (r_2260), EC 1.1.1.n12, 4.2.1.119
   H2O + trans-2,cis-9-hexadecadienoyl-CoA => (R)-3-hydroxy-cis-hexadec-9-enoyl-CoA  (peroxisome)
   Genes: RHTO_03342 or RHTO_03348 or RHTO_06581
   Note: Included by getModelFromHomology

1573. 3-hydroxyacyl-CoA dehydrogenase (3-oxo-cis-hexadec-9-enoyl-CoA) (r_2277), EC 1.1.1.n12, 4.2.1.119
   NAD + (R)-3-hydroxy-cis-hexadec-9-enoyl-CoA => H+ + NADH + 3-oxo-cis-hexadec-9-enoyl-CoA  (peroxisome)
   Genes: RHTO_03342 or RHTO_03348 or RHTO_06581
   Note: Included by getModelFromHomology

1574. 2-enoyl-CoA hydratase (3-hydroxy-cis-tetradec-7-enoyl-CoA) (r_2261), EC 1.1.1.n12, 4.2.1.119
   H2O + trans-2,cis-7-tetradecadienoyl-CoA => (R)-3-hydroxy-cis-tetradec-7-enoyl-CoA  (peroxisome)
   Genes: RHTO_03342 or RHTO_03348 or RHTO_06581
   Note: Included by getModelFromHomology

1575. 3-hydroxyacyl-CoA dehydrogenase (3-oxo-cis-tetradec-7-enoyl-CoA) (r_2278), EC 1.1.1.n12, 4.2.1.119
   NAD + (R)-3-hydroxy-cis-tetradec-7-enoyl-CoA => H+ + NADH + 3-oxo-cis-tetradec-7-enoyl-CoA  (peroxisome)
   Genes: RHTO_03342 or RHTO_03348 or RHTO_06581
   Note: Included by getModelFromHomology

1576. 2-enoyl-CoA hydratase (3-hydroxy-cis-dodec-5-enoyl-CoA) (r_2262), EC 1.1.1.n12, 4.2.1.119
   H2O + trans-2,cis-5-dodecadienoyl-CoA => (R)-3-hydroxy-cis-dodec-5-enoyl-CoA  (peroxisome)
   Genes: RHTO_03342 or RHTO_03348 or RHTO_06581
   Note: Included by getModelFromHomology

1577. 3-hydroxyacyl-CoA dehydrogenase (3-oxo-cis-dodec-5-enoyl-CoA) (r_2279), EC 1.1.1.n12, 4.2.1.119
   NAD + (R)-3-hydroxy-cis-dodec-5-enoyl-CoA => H+ + NADH + 3-oxo-cis-dodec-5-enoyl-CoA  (peroxisome)
   Genes: RHTO_03342 or RHTO_03348 or RHTO_06581
   Note: Included by getModelFromHomology

1578. 2-enoyl-CoA hydratase (3-hydroxy-cis-octadec-9-enoyl-CoA) (r_2263), EC 1.1.1.n12, 4.2.1.119
   H2O + trans-2,cis-9-octadecadienoyl-CoA => (R)-3-hydroxy-cis-octadec-9-enoyl-CoA  (peroxisome)
   Genes: RHTO_03342 or RHTO_03348 or RHTO_06581
   Note: Included by getModelFromHomology

1579. 3-hydroxyacyl-CoA dehydrogenase (3-oxo-cis-octadec-9-enoyl-CoA) (r_2280), EC 1.1.1.n12, 4.2.1.119
   NAD + (R)-3-hydroxy-cis-octadec-9-enoyl-CoA => H+ + NADH + 3-oxo-cis-octadec-9-enoyl-CoA  (peroxisome)
   Genes: RHTO_03342 or RHTO_03348 or RHTO_06581
   Note: Included by getModelFromHomology

1580. 2-enoyl-CoA hydratase (3-hydroxy-cis-hexadec-7-enoyl-CoA) (r_2264), EC 1.1.1.n12, 4.2.1.119
   H2O + trans-2,cis-7-hexadecadienoyl-CoA => (R)-3-hydroxy-cis-hexadec-7-enoyl-CoA  (peroxisome)
   Genes: RHTO_03342 or RHTO_03348 or RHTO_06581
   Note: Included by getModelFromHomology

1581. 3-hydroxyacyl-CoA dehydrogenase (3-oxo-cis-hexadec-7-enoyl-CoA) (r_2281), EC 1.1.1.n12, 4.2.1.119
   NAD + (R)-3-hydroxy-cis-hexadec-7-enoyl-CoA => H+ + NADH + 3-oxo-cis-hexadec-7-enoyl-CoA  (peroxisome)
   Genes: RHTO_03342 or RHTO_03348 or RHTO_06581
   Note: Included by getModelFromHomology

1582. 2-enoyl-CoA hydratase (3-hydroxy-cis-tetradec-5-enoyl-CoA) (r_2265), EC 1.1.1.n12, 4.2.1.119
   H2O + trans-2,cis-5-tetradecadienoyl-CoA => (R)-3-hydroxy-cis-tetradec-5-enoyl-CoA  (peroxisome)
   Genes: RHTO_03342 or RHTO_03348 or RHTO_06581
   Note: Included by getModelFromHomology

1583. 3-hydroxyacyl-CoA dehydrogenase (3-oxo-cis-tetradec-5-enoyl-CoA) (r_2282), EC 1.1.1.n12, 4.2.1.119
   NAD + (R)-3-hydroxy-cis-tetradec-5-enoyl-CoA => H+ + NADH + 3-oxo-cis-tetradec-5-enoyl-CoA  (peroxisome)
   Genes: RHTO_03342 or RHTO_03348 or RHTO_06581
   Note: Included by getModelFromHomology

1584. PGP phosphatase (1-16:0, 2-18:1), mitochondrial membrane (r_2546)
   3-(3-sn-phosphatidyl)-sn-glycerol 1-phosphate (1-16:0, 2-18:1) + H2O => phosphate + phosphatidylglycerol (1-16:0, 2-18:1)  (mitochondrial membrane)
   Genes: RHTO_07538

1585. CL synthase (1-16:0, 2-18:1, 3-16:0, 4-18:1), mitochondrial membrane (r_2576)
   CDP-diacylglycerol (1-16:0, 2-18:1) + phosphatidylglycerol (1-16:0, 2-18:1) => H+ + CMP + cardiolipin (1-16:0, 2-18:1, 3-16:0, 4-18:1)  (mitochondrial membrane)
   Genes: RHTO_02172

1586. CL (1-16:0, 2-18:1, 3-16:0, 4-18:1) phospholipase (1-position), mitochondrial membrane (r_2600)
   H2O + cardiolipin (1-16:0, 2-18:1, 3-16:0, 4-18:1) => H+ + palmitate + monolysocardiolipin (2-18:1, 3-16:0, 4-18:1)  (mitochondrial membrane)

1587. CL (1-16:0, 2-18:1, 3-16:0, 4-18:1) phospholipase (3-position), mitochondrial membrane (r_2616)
   H2O + cardiolipin (1-16:0, 2-18:1, 3-16:0, 4-18:1) => H+ + palmitate + monolysocardiolipin (1-16:0, 2-18:1, 4-18:1)  (mitochondrial membrane)

1588. cardiolipin (1-16:0, 2-18:1, 3-16:0, 4-18:1) [mitochondrial membrane] SLIME rxn (r_4132)
   cardiolipin (1-16:0, 2-18:1, 3-16:0, 4-18:1) [mitochondrial membrane] => 1.408 cardiolipin backbone [mitochondrial membrane] + 0.51286 C16:0 chain [cytoplasm] + 0.56493 C18:1 chain [cytoplasm]
   Note: SLIME reaction

1589. cardiolipin (1-16:0, 2-18:1, 3-16:0, 4-18:1) SLIME rxn (t_1592)
   cardiolipin (1-16:0, 2-18:1, 3-16:0, 4-18:1) [mitochondrial membrane] => 1.4059 cardiolipin backbone [mitochondrial membrane] + 0.51284 C16:0 chain [cytoplasm] + 0.56492 C18:1 chain [cytoplasm]

1590. phosphatidylglycerol (1-16:0, 2-18:1) [mitochondrial membrane] SLIME rxn (r_4102)
   phosphatidylglycerol (1-16:0, 2-18:1) [mitochondrial membrane] => 0.74902 phosphatidylglycerol backbone [mitochondrial membrane] + 0.25643 C16:0 chain [cytoplasm] + 0.28247 C18:1 chain [cytoplasm]
   Note: SLIME reaction

1591. phosphatidylglycerol transport (r_4060)
   phosphatidylglycerol backbone [mitochondrial membrane] => phosphatidylglycerol backbone [cytoplasm]
   Note: Modeling reaction required for intercellular transport, gene unknown

1592. CL synthase (1-18:0, 2-18:1, 3-16:0, 4-18:1), mitochondrial membrane (t_0467)
   CDP-diacylglycerol (1-18:0, 2-18:1) + phosphatidylglycerol (1-16:0, 2-18:1) => cardiolipin (1-18:0, 2-18:1, 3-16:0, 4-18:1) + H+ + CMP  (mitochondrial membrane)
   Genes: RHTO_02172

1593. CL (1-18:0, 2-18:1, 3-16:0, 4-18:1) phospholipase (1-position), mitochondrial membrane (t_0520)
   cardiolipin (1-18:0, 2-18:1, 3-16:0, 4-18:1) + H2O => H+ + stearate + monolysocardiolipin (2-18:1, 3-16:0, 4-18:1)  (mitochondrial membrane)

1594. CL (1-18:0, 2-18:1, 3-16:0, 4-18:1) phospholipase (3-position), mitochondrial membrane (t_0573)
   cardiolipin (1-18:0, 2-18:1, 3-16:0, 4-18:1) + H2O => monolysocardiolipin (1-18:0, 2-18:1, 4-18:1) + H+ + palmitate  (mitochondrial membrane)

1595. cardiolipin (1-18:0, 2-18:1, 3-16:0, 4-18:1) SLIME rxn (t_1598)
   cardiolipin (1-18:0, 2-18:1, 3-16:0, 4-18:1) [mitochondrial membrane] => 1.434 cardiolipin backbone [mitochondrial membrane] + 0.25642 C16:0 chain [cytoplasm] + 0.28448 C18:0 chain [cytoplasm] + 0.56492 C18:1 chain [cytoplasm]